MNXR112244: (25S)-3alpha,7alpha-dihydroxy-5beta-cholestanoyl-CoA:acceptor 24,25-oxidoreductase

Reaction: Reduced acceptor (MNXM1102419) + (24E)-3alpha,7alpha-dihydroxy-5beta-cholest-24-en-26-oyl-CoA (MNXM1104117) = (25S)-3alpha,7alpha-Dihydroxy-5beta-cholestanoyl-CoA (MNXM737886) + Acceptor (MNXM8975)
Not balanced or not checked.
Compounds:
- Reduced acceptor (MNXM1102419; keggC:C00030)
- (24E)-3alpha,7alpha-dihydroxy-5beta-cholest-24-en-26-oyl-CoA (MNXM1104117; chebi:87700), C48H74N7O19P3S, charge -4, SMILES C/C(=C\CC[C@@H](C)[C@H]1CC[C@H]2[C@@H]3[C@H](O)C[C@@H]4C[C@H](O)CC[C@]4(C)[C@H]3CC[C@]12C)C(=O)SCCNC(=O)CCNC(=O)[C@H](O)C(C)(C)COP(=O)([O-])OP(=O)([O-])OC[C@H]1O[C@@H](N2C=NC3=C2N=CN=C3N)[C@H](O)[C@@H]1OP(=O)([O-])[O-]
- (25S)-3alpha,7alpha-Dihydroxy-5beta-cholestanoyl-CoA (MNXM737886; keggC:C17346), C48H80N7O19P3S, charge 0, SMILES C[C@H](CCC[C@H](C)C(=O)SCCNC(=O)CCNC(=O)[C@H](O)C(C)(C)COP(=O)(O)OP(=O)(O)OC[C@H]1O[C@@H](N2C=NC3=C2N=CN=C3N)[C@H](O)[C@@H]1OP(=O)(O)O)[C@H]1CC[C@H]2[C@@H]3[C@H](O)C[C@@H]4C[C@H](O)CC[C@]4(C)[C@H]3CC[C@]12C
- Acceptor (MNXM8975; keggC:C00028)
EC numbers: 1.17.99.3 (3alpha,7alpha,12alpha-trihydroxy-5beta-cholestanoyl-CoA 24-hydroxylase)

The same reaction in each source database:
- KEGG R08740 ((25S)-3alpha,7alpha-dihydroxy-5beta-cholestanoyl-CoA:acceptor 24,25-oxidoreductase): (25S)-3alpha,7alpha-Dihydroxy-5beta-cholestanoyl-CoA + Acceptor <=> (24E)-3alpha,7alpha-Dihydroxy-5beta-cholest-24-enoyl-CoA + Reduced acceptor
